A drug

Properties:
  Formula: C23H29N3O2S2
  Exact mass: 443.1701
  Mol weight: 443.63

Efficacy:
  Antipsychotic, Dopamine receptor antagonist

Diseases:
  Schizophrenia

Targets:
  DRD2
  DRD3

Pathways of the targets:
  Neuroactive ligand-receptor interaction (hsa04080)
  Dopaminergic synapse (hsa04728)

Interactions:
  Drug interaction

Class:
  Neuropsychiatric agent
  DG01478  Dopamine antagonist

Name of this drug: Thiothixene (USP)
KEGG drug D00374
Also called: Tiotixene (JAN); Navane (TN)

Classification:
  Anatomical Therapeutic Chemical (ATC) classification > N NERVOUS SYSTEM > N05 PSYCHOLEPTICS > N05A ANTIPSYCHOTICS > N05AF Thioxanthene derivatives > N05AF04 Tiotixene
  USP drug classification > Antipsychotics > 1st Generation/Typical > Thiothixene
  Drug groups > Neuropsychiatric agent > DG01478  Dopamine antagonist > DG00895  Tiotixene
  Target-based classification of drugs > G Protein-coupled receptors > Rhodopsin family > Dopamine > DRD2
  Target-based classification of drugs > G Protein-coupled receptors > Rhodopsin family > Dopamine > DRD3

Comment:
  Thioxanthene derivative
  ATC code: N05AF04
  Chemical structure group: DG00895
  Product (DG00895): D00374<US>

Cross-references:
  CAS: 5591-45-7
  PubChem: 7847440
  ChEBI: 9571
  LigandBox: D00374
  NIKKAJI: J921K
